Vmn1r8 (MGI:MGI:2159469)
GO-CAM causal activity model. Organism: Mus musculus.

Annotated activities:
- Vmn1r8 acts causally upstream of or within response to pheromone [sequence similarity: PMID 11802169]
- Vmn1r8 has pheromone binding [sequence similarity: PMID 11802169]
- Vmn1r8 has pheromone receptor activity [sequence similarity: PMID 11802169]
Other statements:
- Vmn1r8 (located in plasma membrane) [sequence similarity: PMID 11802169]